Reaction: 5,6,7,8-tetrahydromethanopterin + Formylmethanofuran = Methanofuran
Not balanced or not checked.
Compounds:
- 5,6,7,8-tetrahydromethanopterin (MNXM1103753; chebi:58103), C30H42N6O16P, charge -3, SMILES C[C@@H]1NC2=C(N[C@H]1[C@@H](C)NC1=CC=C(C[C@H](O)[C@H](O)[C@H](O)CO[C@H]3O[C@H](COP(=O)([O-])O[C@@H](CCC(=O)[O-])C(=O)[O-])[C@@H](O)[C@H]3O)C=C1)C(=O)NC(N)=N2
- Formylmethanofuran (MNXM726624; keggC:C21629), C25H31N4O9*, charge 0, SMILES [*]N[C@@H](CCC(=O)N[C@@H](CCC(=O)NCCC1=CC=C(OCC2=COC(CNC=O)=C2)C=C1)C(=O)O)C(=O)O
- Methanofuran (MNXM726268; keggC:C21621), C24H31N4O8*, charge 0, SMILES [*]N[C@@H](CCC(=O)N[C@@H](CCC(=O)NCCC1=CC=C(OCC2=COC(CN)=C2)C=C1)C(=O)O)C(=O)O

The same reaction in each source database:
- ModelSEED: H+ + H4MPT + Formyl-methanofurans = Methanofurans

Names: formylmethanofuran--tetrahydromethanopterin N-formyltransferase
EC numbers: 2.3.1.101 (formylmethanofuran--tetrahydromethanopterin N-formyltransferase)
Source identifiers: ModelSEED rxn44838
MetaNetX MNXR185961
